LexA - Sphingomonadales
Sphingomonadales, RegPrecise 3

Biological process: SOS response
Effector: DNA damage
Regulator family: LexA
Regulator type: Transcription factor
Regulation mode: repressor
Genomes: Erythrobacter sp. NAP1 (12 genes); Zymomonas mobilis subsp. mobilis ZM4 (3 genes); Novosphingobium aromaticivorans DSM 12444 (13 genes); Erythrobacter litoralis HTCC2594 (12 genes); Sphingopyxis alaskensis RB2256 (9 genes); Sphingomonas wittichii RW1 (12 genes); Sphingobium japonicum UT26S (13 genes)
Most common sites: GTTCCACATTCGTTC, GAACAAATCTGGAAC, GTTCTTTATATGTTC, GTTCCCCCCTTGTTC, GTTCCCCTCTTGTTC, GTTCCTAATATGTTC

Regulated gene orthologs, most conserved first:
- lexA (SOS-response repressor and protease LexA (EC 3.4.21.88)): 7 of 7 genomes (NAP1_05785, ZMO0199, Saro_2029, ELI_06530, Sala_0832, Swit_3216, SJA_C1-08440)
- recA (Recombinase A): 7 of 7 genomes (NAP1_06995, ZMO1166, Saro_1275, ELI_07730, Sala_1725, Swit_0512, SJA_C1-32810)
- uvrA (Excinuclease ABC subunit A): 7 of 7 genomes (NAP1_07150, ZMO1588, Saro_1192, ELI_07900, Sala_0926, Swit_3107, SJA_C1-11700)
- radA (DNA repair protein RadA): 6 of 7 genomes (NAP1_05385, Saro_1956, ELI_06075, Sala_1806, Swit_4092, SJA_C1-10500)
- cvpA (Colicin V production protein): 6 of 7 genomes (NAP1_05390, Saro_1955, ELI_06080, Sala_1805, Swit_4093, SJA_C1-10510)
- PF04055 (Radical SAM domain protein): 5 of 7 genomes (NAP1_06190, ELI_06955, Sala_1181, Swit_4095, SJA_C1-17380)
- rmuC (DNA recombination protein RmuC): 5 of 7 genomes (NAP1_01345, Saro_2898, Sala_2055, Swit_0232, SJA_C1-04020)
- imuA (Predicted RecA/RadA recombinase): 5 of 7 genomes (NAP1_04575, Saro_1536, ELI_05365, Swit_1121, SJA_C1-11420)
- PF06319 (Conserved hypothetical protein): 5 of 7 genomes (NAP1_13438, Saro_0242, ELI_12605, Swit_2823, SJA_C1-00110)
- uvrD (ATP-dependent DNA helicase II): 5 of 7 genomes (NAP1_06915, Saro_1293, ELI_07645, Sala_3012, SJA_C1-21470)
- yoaA (DinG family ATP-dependent helicase YoaA): 5 of 7 genomes (Saro_2362, ELI_02930, Sala_1414, Swit_3565, SJA_C1-32440)
- COG3871 (General stress protein): 3 of 7 genomes (NAP1_04570, Saro_2041, ELI_05360)
- imuB (DNA polymerase-like protein PA0670): 3 of 7 genomes (Saro_1537, Swit_1120, SJA_C1-11430)
- dnaE2 (DNA polymerase III alpha chain): 3 of 7 genomes (Saro_1538, Swit_1119, SJA_C1-11440)
